LYRM4
Organism: Homo sapiens
Identifier: Q9HD34
Protein name: LYR motif-containing protein 4

Regulation collected from pathway and interaction resources:
- AR (Androgen receptor) regulates transcription of LYRM4 [HTRIdb; PMID 20610535]
- FOXP3 (Forkhead box protein P3) regulates transcription of LYRM4 [HTRIdb; PMID 20554955]
- Binding partners, no direction known: NFS1 [HINT, IntAct; PMID 26342079, 27499296, 28634302, 29097656, 31101807, 33961781, 38627381]

Intercellular roles and location: intracellular